Organism: Pseudomonas aeruginosa PAO1
Location: Periplasmic
Specific function: sigma factor antagonist activity

Gene Ontology:
Function: sigma factor antagonist activity

Protein: HasS (hasS, PA3409)